# 3-[(Z)-2-Isocyanoethenyl]-1H-indole
KEGG compound C21893

Properties:
- Formula: C11H8N2
- Exact mass: 168.0687
- Mol weight: 168.1946

Reactions:
- (2S)-3-(1H-Indol-3-yl)-2-isocyanopropanoate + 2-Oxoglutarate + Oxygen <=> 3-[(Z)-2-Isocyanoethenyl]-1H-indole + Succinate + 2 CO2 + H2O (R12082, EC 1.14.20.11)
- Geranyl diphosphate + 3-[(Z)-2-Isocyanoethenyl]-1H-indole <=> 3-Geranyl-3-[(Z)-2-isocyanoethenyl]-1H-indole + Diphosphate (R12089, EC 2.5.1.146)

Cross-references:
- PDB-CCD: 8XL[PDBj]
